Synergistic effect of chidamide and venetoclax on apoptosis in acute myeloid leukemia cells and its mechanism
Synergistic effect of chidamide and venetoclax on apoptosis in acute myeloid leukemia cells and its mechanism. Gangping Li, et al. Ann Transl Med. 2021 Oct;9(20):1575. PMC8576699, F6

Signaling pathway of ABT199 (venetoclax) combined with CS055 (chidamide) in AML cells. AML, acute myeloid leukemia.

Possible Homo sapiens genes, matched automatically to the figure's text: HDAC1, CDK2, SOCS3, JAK2, STAT3, BAX
